Reaction: 2,2-bis(4-chlorophenyl)ethanol + H2O = bis(4-chlorophenyl)acetic acid
Not balanced or not checked.

The same reaction in each source database:
- KEGG: 2,2-Bis(4'-chlorophenyl)ethanol + H2O <=> Bis(4'-chlorophenyl)acetate + 4 H+
- KEGG: Bis(4'-chlorophenyl)acetate <=> 2,2-Bis(4'-chlorophenyl)ethanol + H2O
- ModelSEED: H2O + DDOH = 5 H+ + DDA

Names: R05251

Source identifiers: KEGG R05251, KEGG R05481, ModelSEED rxn03565
MetaNetX MNXR109426
